Pathway figure: Schematic Beta-l-arabinooligosaccharide metabolic pathway in B
Paper: Characterization of a Novel β-l-Arabinofuranosidase in Bifidobacterium longum. Kiyotaka Fujita, et al. J Biol Chem. 2014 Feb 21;289(8):5240-5249. PMC3931080, F15

Caption: Schematic β-l-arabinooligosaccharide metabolic pathway in B. longum. The domain organizations of β-l-arabinooligosaccharide degradation enzymes and the predicted sugar transporters are shown in the upper panel. The gene cluster containing β-l-arabinooligosaccharides degradation enzymes is shown in the lower panel. The annotated gene products are as follows: LacI-type transcriptional regulator (BLLJ_0207) in black; putative ATP-binding cassette-type sugar transport system (BLLJ_0208-BLLJ_0210) in yellow; HypBA1 (BLLJ_0211) in green; HypBA2 (BLLJ_0212) in red; and putative GH43 α-l-arabinofuranosidase (BLLJ_0213) in blue.
